# Ecsit complex (Ecsit2, Smad1), Bmp4 treated
Organism: Mus musculus
Source: CORUM 5.0

Subunits:
- Ecsit
- Smad1